Organism: Homo sapiens
Source: miRTarBase
Content: experimentally tested microRNA to target interactions; genes are those of the organism named

Weak evidence from HITS-CLIP, PMID 19536157 (7):
CLMN, LCE1A, LMTK2, LSM10, NCKAP1L, SEPTIN4, STX6

Weak evidence from HITS-CLIP, PMID 23313552 (3):
SSR2, PTPDC1, RFWD3

Weak evidence from HITS-CLIP, PMID 23824327 (9):
- RGS5 (regulator of G protein signaling 5)
- TNFRSF13C (TNF receptor superfamily member 13C)
- NME6 (NME/NM23 nucleoside diphosphate kinase 6)
- CCDC158 (coiled-coil domain containing 158)
- ZNF621 (zinc finger protein 621)
- POFUT4 (protein O-fucosyltransferase 4)
- MYO18A (myosin XVIIIA)
- THBS2 (thrombospondin 2)
- FAHD1 (FAH domain containing oxaloacetate decarboxylase 1)

Weak evidence from HITS-CLIP, PMID 28735896 (1):
- SLC30A4 (solute carrier family 30 member 4)

Weak evidence from PAR-CLIP, PMID 20371350 (2):
- IMPG1 (interphotoreceptor matrix proteoglycan 1)
- DNAJC10 (DnaJ heat shock protein family (Hsp40) member C10)

Weak evidence from PAR-CLIP, PMID 21572407 (4):
- ANG (angiogenin)
- LAMTOR3 (late endosomal/lysosomal adaptor, MAPK and MTOR activator 3)
- PHLPP2 (PH domain and leucine rich repeat protein phosphatase 2)
- AFG2A (AAA ATPase AFG2A)

Weak evidence from PAR-CLIP, PMID 22012620 (6):
AGTR2, CCDC140, DSN1, FHDC1, TRIM71, TXK

Weak evidence from PAR-CLIP, PMID 22100165 (4):
- CLCN6 (Cl-/H+ antiporter 6)
- IHH (Indian hedgehog signaling molecule)
- NDRG1 (N-myc downstream regulated 1)
- POFUT1 (protein O-fucosyltransferase 1)

Weak evidence from PAR-CLIP, PMID 23446348 (6):
MTRNR2L1, MTRNR2L4, MTRNR2L7, PRDX3, PRRX1, YOD1

Weak evidence from PAR-CLIP, PMID 23592263 (4):
IGF2BP3, ZNF609, FOXQ1, UBBP4

Weak evidence from PAR-CLIP, PMID 26701625 (2):
AURKA, BAK1

Weak evidence from PAR-CLIP, PMID 27292025 (4):
MTRNR2L11, PHB2, TNPO2, WIPF2

microRNA: hsa-miR-6839-5p
